Polyprenyl Biosynthesis (MetaCyc pathway class)

ModelSEED biochemistry holds 45 reactions in this class.

Broader classes: Cofactor, Prosthetic Group, Electron Carrier, and Vitamin Biosynthesis

Narrower classes: ; Geranylgeranyl Diphosphate Biosynthesis

Pathways whose reactions all fall in this class (19):
- all trans undecaprenyl diphosphate biosynthesis (1 reactions)
- all-trans-decaprenyl diphosphate biosynthesis (2 reactions)
- di-trans,poly-cis-undecaprenyl phosphate biosynthesis (4 reactions)
- dodecaprenyl diphosphate biosynthesis (1 reactions)
- farnesylcysteine salvage pathway (4 reactions)
- geranyl diphosphate biosynthesis (1 reactions)
- geranylgeranyl diphosphate biosynthesis (1 reactions)
- heptaprenyl diphosphate biosynthesis (1 reactions)
- hexaprenyl diphosphate biosynthesis (1 reactions)
- methylerythritol phosphate pathway I (15 reactions)
- mevalonate pathway I (8 reactions)
- mono-trans, poly-cis decaprenyl phosphate biosynthesis (5 reactions)
- nonaprenyl diphosphate biosynthesis I (1 reactions)
- nonaprenyl diphosphate biosynthesis II (1 reactions)
- polyisoprenoid biosynthesis (E. coli) (7 reactions)
- superpathway of geranylgeranyl diphosphate biosynthesis II (via MEP) (18 reactions)
- superpathway of geranylgeranyldiphosphate biosynthesis I (via mevalonate) (11 reactions)
- trans, trans-farnesyl diphosphate biosynthesis (3 reactions)
- tridecaprenyl diphosphate biosynthesis (1 reactions)